EC 1.14.99.55: lytic starch monooxygenase (BRENDA)
Synonyms: AA13, ANIA_05463, ANIA_06103, AO090701000246, ATEG_07286, LPMO, LPMO13A, LPMO13B, MGCH7_ch7g978, More

Protein in Neurospora crassa: NCU08746 (Q7SCE9) [Vu 2014]
Natural substrates and products in Neurospora crassa: amylopectin + ascorbic acid + O2 -> malto-aldonic acids + dehydroascorbate [Vu 2014]; starch + AH2 + O2 -> aldonic acid-terminated malto-oligosaccharides + A + H2O [Vu 2014]
Cofactors in Neurospora crassa: cellobiose dehydrogenase may serve as the physiologic electron donor. In the presence of cellobiose dehydrogenase and cellobiose the enzyme activity is comparable to that with excess ascorbate. [Vu 2014]
Metals and ions in Neurospora crassa: Cu2+ (one copper atom per enzyme molecule) [Vu 2014]
Activators (+) in Neurospora crassa: cellobiose dehydrogenase (cellobiose dehydrogenase may serve as the physiologic electron donor. In the presence of cellobiose dehydrogenase and cellobiose the enzyme activity is comparable to that with excess ascorbate.) [Vu 2014]
Localisation in Neurospora crassa: extracellular [Vu 2014]
Post-translational modification in Neurospora crassa: methylation (the enzyme contains a methylated N-terminal histidine) [Vu 2014]
Molecular weight in Neurospora crassa: 41000 Da (calculated from amino acid sequence) [Vu 2014]
pH optimum in Neurospora crassa: 5 (assay at) [Vu 2014]
Temperature optimum in Neurospora crassa: 42 °C (assay at) [Vu 2014]
Purification in Neurospora crassa: amylose resin column, followed by a size exclusion column [Vu 2014]
Names used in Neurospora crassa: LPMO (ambiguous) [Vu 2014]; in CAZY database classified as auxiliary activity family 13, AA13 [Vu 2014]

Protein in Aspergillus nidulans: aasB (Q5B027), aasA (Q5B1W7) [Nekiunaite 2016a]; studied in [Lo Leggio 2015b]
Substrates and products in Aspergillus nidulans: no oxidative activity with phosphoric acid-swollen cellulose, chitin, polygalacturonan or esterified pectin [Lo Leggio 2015b]; starch + cysteine + O2 -> malto-oligosaccharide aldonic acid + cystine + H2O (product: C1-oxidized maltooligosaccharides with a degree of polymerization from DP5 to DP13, unmodified oligosaccharide species are not observed) [Lo Leggio 2015b]
Metals and ions in Aspergillus nidulans: Cu2+ (Kd value 26 nM, protein shows a mononuclear copper-based EPR signal) [Lo Leggio 2015b]
Function in Aspergillus nidulans: physiological function (enzyme acts in synergy with glycoside hydrolase, beta-amylase, largely enhancing maltose release from retrograded starch by beta-amylase. The largest enhancements are obtained under specific conditions using the reducing cofactor cysteine, the presence of LPMO enhances the release of maltose by beta-amylase by 100fold) [Lo Leggio 2015b]
Expression in Aspergillus nidulans: up-regulated (LPMO13A and LPMO13B are among the most abundant proteins in the culture supernatants upon growth on starches, concomitant with secretion of several redoxactive enzymes) [Nekiunaite 2016a]; up-regulated (LPMO13A and LPMO13B are among the most abundant proteins in the culture supernatants upon growth on starches, concommitant with secretion of several redoxactive enzymes) [Nekiunaite 2016a]
Crystal structure in Aspergillus nidulans: homology modeling of structure [Lo Leggio 2015b]
Names used in Aspergillus nidulans: ANIA_05463 [Nekiunaite 2016a]; ANIA_06103 [Nekiunaite 2016a]; LPMO13A [Nekiunaite 2016a]; LPMO13B [Nekiunaite 2016a]; AA13 (CAZY auxilliary activity family 13) [Lo Leggio 2015b]

Protein in Pyricularia oryzae: LPMO13A (Q2KEQ8) [Nekiunaite 2016b]
Substrates and products in Pyricularia oryzae: towards starch, the enzyme shows a binding pattern typical of CBM20-containing amylolytic hydrolases [Nekiunaite 2016b]
Metals and ions in Pyricularia oryzae: Cu2+ (required) [Nekiunaite 2016b]
Inhibitors (-) in Pyricularia oryzae: amylose (0.5 mM, inhibition) [Nekiunaite 2016b]; beta-cyclodextrin (1 mM,inhibition) [Nekiunaite 2016b]
Subunits in Pyricularia oryzae: x * 37220, calculated [Nekiunaite 2016b]
Molecular weight in Pyricularia oryzae: 37220 Da [Nekiunaite 2016b]
Thermal stability in Pyricularia oryzae: 70.9 °C (melting temperature) [Nekiunaite 2016b]
Cloning in Pyricularia oryzae: expression in Pichia pastoris [Nekiunaite 2016b]
Names used in Pyricularia oryzae: AA13 [Nekiunaite 2016b]; MGCH7_ch7g978 [Nekiunaite 2016b]

Protein in Aspergillus terreus: LPMO13A (Q0CGA6) [Nekiunaite 2016b]
Substrates and products in Aspergillus terreus: towards starch, the enzyme shows a binding pattern typical of CBM20-containing amylolytic hydrolases [Nekiunaite 2016b]
Metals and ions in Aspergillus terreus: Cu2+ (required) [Nekiunaite 2016b]
Inhibitors (-) in Aspergillus terreus: amylose (0.5 mM, inhibition) [Nekiunaite 2016b]; beta-cyclodextrin (1 mM,inhibition) [Nekiunaite 2016b]
Subunits in Aspergillus terreus: x * 42734, calculated [Nekiunaite 2016b]
Thermal stability in Aspergillus terreus: 70 °C (melting temperature) [Nekiunaite 2016b]
Cloning in Aspergillus terreus: expression in Pichia pastoris [Nekiunaite 2016b]
Names used in Aspergillus terreus: AA13 (CAZY auxilliary activity family 13) [Nekiunaite 2016b]; ATEG_07286 [Nekiunaite 2016b]

Protein in Aspergillus oryzae: AA13 (Q2U8Y3) [Lo Leggio 2015a, Frandsen 2017]
Metals and ions in Aspergillus oryzae: Cu2+ (near-axial coordination geometry of the active site copper) [Lo Leggio 2015a]
Molecular weight in Aspergillus oryzae: 30860 Da (calculated from amino acid sequence) [Lo Leggio 2015a]
Crystal structure in Aspergillus oryzae: crystals grown in areservoir containing 0.14 M calcium chloride, 0.07 M sodium acetate, pH 4.6, 14% v/v isopropanol and 30% v/v glycerol [Lo Leggio 2015a]; structure with an ordered zinc-bound active site, at 1.65 A resolution, and three structures from crystals soaked with maltooligosaccharides in solutions devoid of zinc ions, at resolutions of up to 1.10 A [Frandsen 2017]
Names used in Aspergillus oryzae: LPMO (ambiguous) [Lo Leggio 2015a]; in CAZY database classified as auxiliary activity family 13, AA13 [Lo Leggio 2015a]; AO090701000246 [Frandsen 2017]

Protein in Aspergillus terreus NIH 2624: LPMO13A (Q0CGA6) [Nekiunaite 2016b]
Substrates and products in Aspergillus terreus NIH 2624: towards starch, the enzyme shows a binding pattern typical of CBM20-containing amylolytic hydrolases [Nekiunaite 2016b]

Protein in Pyricularia oryzae ATCC MYA-4617: LPMO13A (Q2KEQ8) [Nekiunaite 2016b]
Substrates and products in Pyricularia oryzae ATCC MYA-4617: towards starch, the enzyme shows a binding pattern typical of CBM20-containing amylolytic hydrolases [Nekiunaite 2016b]

Protein in Aspergillus oryzae RIB 40: AA13 (Q2U8Y3) [Lo Leggio 2015a]

Protein in Aspergillus nidulans ATCC 38163: aasB (Q5B027), aasA (Q5B1W7) [Nekiunaite 2016a]

Protein in Aspergillus oryzae ATCC 42149: AA13 (Q2U8Y3) [Frandsen 2017]

References:
[Lo Leggio 2015a] Lo Leggio, L.; Simmons, T.J.; Poulsen, J.C.; Frandsen, K.E.; Hemsworth, G.R.; Stringer, M.A.; von Freiesleben, P.; Tovborg, M.; Johansen, K.S.; De Maria, L.; Harris, P.V.; Soong, C.L.; Dupree, P.; Tryfona, T.; Lenfant, N.; Henrissat, B.; Davies, G.J.; Walton, P.H. Structure and boosting activity of a starch-degrading lytic polysaccharide monooxygenase (2015), Nat. Commun., 6, 5961-5961.
[Vu 2014] Vu, V.V.; Beeson, W.T.; Span, E.A.; Farquhar, E.R.; Marletta, M,A, A family of starch-active polysaccharide monooxygenases (2014), Proc. Natl. Acad. Sci. USA, 111, 13822-13827.
[Nekiunaite 2016a] Nekiunaite, L.; Arntzen, M.; Svensson, B.; Vaaje-Kolstad, G.; Hachem, M. Lytic polysaccharide monooxygenases and other oxidative enzymes are abundantly secreted by Aspergillus nidulans grown on different starches (2016), Biotechnol. Biofuels, 9, 187.
[Nekiunaite 2016b] Nekiunaite, L.; Isaksen, T.; Vaaje-Kolstad, G.; Abou Hachem, M. Fungal lytic polysaccharide monooxygenases bind starch and beta-cyclodextrin similarly to amylolytic hydrolases (2016), FEBS Lett., 590, 2737-2747.
[Lo Leggio 2015b] Lo Leggio, L.; Simmons, T.J.; Poulsen, J.C.; Frandsen, K.E.; Hemsworth, G.R.; Stringer, M.A.; von Freiesleben, P.; Tovborg, M.; Johansen, K.S.; De Maria, L.; Harris, P.V.; Soong, C.L.; Dupree, P.; Tryfona, T.; Lenfant, N.; Henrissat, B.; Davies, G.J.; Walton, P.H. Structure and boosting activity of a starch-degrading lytic polysaccharide monooxygenase (2015), Nat. Commun., 6, 5961.
[Frandsen 2017] Frandsen, K.; Poulsen, J.; Tovborg, M.; Johansen, K.; Lo Leggio, L. Learning from oligosaccharide soaks of crystals of an AA13 lytic polysaccharide monooxygenase Crystal packing, ligand binding and active-site disorder (2017), Acta Crystallogr. Sect. D, 73, 64-76 .